Pathway figure: Mitochondrial dysfunctions in cancer
Paper: Defects in mitochondrial metabolism and cancer. Edoardo Gaude, et al. Cancer Metab. 2014;2:10-10. PMC4108232, F1
Automatic matches of the figure's words to Homo sapiens gene names (unchecked): CS, FH, C3, ARRB1

Caption: Mitochondrial dysfunctions in cancer. Schematic representation of mitochondrial enzymes involved in cancer, focusing on enzymes of the TCA cycle (A) and of the respiratory chain and ATP synthase (B). The type of cancer associated with each individual enzyme is listed in boxes. The color of the text indicates if the enzyme has been found upregulated (red), downregulated (blue), or mutated (black) in the given tumor type. CS citrate synthase, Aco aconitase, IDH isocitrate dehydrogenase, IDH* mutant IDH, OGDH oxoglutarate dehydrogenase, SDH succinate dehydrogenase, FH fumarate hydratase, ME malic enzyme, MDH malate dehydrogenase, PDH pyruvate dehydrogenase, OG 2-oxoglutarate, 2HG 2-hydroxyglutarate, HLRCC hereditary leiomyomatosis and renal cell cancer, PGL/PCC hereditary paraganglioma and pheochromocytoma, CI–CV complex I–V, Cyt c cytochrome c, UQ ubiquinone, UQH2 ubiquinol, ROS reactive oxygen species, ATPIF ATP synthase inhibitory factor. Dashed lines indicate a series of reaction in a complex pathway, whereas solid lines indicate a single step reaction.
